OXSR1: innate immunity interactions
Curated in InnateDB. Organism: Homo sapiens.

OXSR1 interacts with ELAVL1 (physical association; OXSR1 rna). anti bait coimmunoprecipitation, epithelial cell, cervical cancer cell line, PMID 19322201